# propylthiouracil
Type: synthetic organic, approved drug

Targets:
1. TAS2R38 [TAS2R38] (agonist; pEC50 5.7; human; PMID 15723792)
2. thyroid peroxidase [TPO] (inhibitor, inhibition; human; PMID 748042)